EC 2.4.1.180: lipopolysaccharide N-acetylmannosaminouronosyltransferase (BRENDA)
Reaction: UDP-N-acetyl-alpha-D-mannosaminouronate + N-acetyl-alpha-D-glucosaminyl-diphospho-ditrans,octacis-undecaprenol = UDP + N-acetyl-beta-D-mannosaminouronyl-(1->4)-N-acetyl-alpha-D-glucosaminyl-diphospho-ditrans,octacis-undecaprenol
Class: Transferases > Glycosyltransferases > Hexosyltransferases
Synonyms: ManNAcA transferase, ManNAcA-transferase, teichuronic acid synthetase, TUAS, uridine diphosphoacetylmannosaminuronate-acetylglucosaminylpyrophosphorylundecaprenol acetylmannosaminuronosyltransferase
MetaCyc pathways: enterobacterial common antigen biosynthesis

Protein:
- Micrococcus luteus [Deng 2010]
- F1467, lacking enzyme activity and 21259, wild-type; Escherichia coli [Barr 1988]
- PR122; Salmonella enterica subsp. enterica serovar Typhimurium, Salmonella enterica subsp. enterica serovar Typhimurium PR122 [Barr 1988]

Natural substrates and products:
- involved in the biosynthesis of common antigen in Enterobacteriaceae; Salmonella enterica subsp. enterica serovar Typhimurium, Salmonella enterica subsp. enterica serovar Typhimurium PR122 [Barr 1988]
- UDP-N-acetyl-D-mannosaminuronic acid + N-acetyl-D-glucosamine-diphosphorylundecaprenol + 2 H+ <=> UDP + ManNAcA-GlcNAc-diphosphorylundecaprenol + H2O (i.e. lipid I; product: i.e. lipid II); Salmonella enterica subsp. enterica serovar Typhimurium, Escherichia coli, Salmonella enterica subsp. enterica serovar Typhimurium PR122 [Barr 1988]

Substrates and products:
- UDP-N-acetyl-alpha-D-mannosaminuronate + N-acetyl-alpha-D-glucosaminyl-diphospho-ditrans,octacis-undecaprenol -> UDP + N-acetyl-beta-D-mannosaminuronyl-(1->4)-N-acetyl-alpha-D-glucosaminyl-diphospho-ditrans,octacis-undecaprenol; Micrococcus luteus [Deng 2010]

Specific activity:
- 6 µmol/min/mg (TUAS embedded in the cell wall, pH 8.2, 25°C); Micrococcus luteus [Deng 2010]
- 8.7 µmol/min/mg (TUAS embedded in the vesicle membrane, pH 8.2, 25°C); Micrococcus luteus [Deng 2010]

Function:
- the 440 kDa enzyme complex, named teichuronic acid synthetase, TUAS, is an octomer composed of two kinds of glycosyltransferases, glucosyltransferase, and ManNAcA-transferase, which is capable of catalyzing the transfer of disaccharide glycosyl residues containing both glucose and the N-acetylmannosaminuronic acid residues. TUAS is a bifunctional glycosyltransferase capable of transferring both the component sugars, glucose and ManNAcA, for the TUA polymer. The purified TUAS contains carotinoids and lipids. TUAS serves as a multitasking polysaccharide assembling station on the bacterial membrane; Micrococcus luteus [Deng 2010]

Localisation:
- cell wall; Micrococcus luteus [Deng 2010]
- membrane; Salmonella enterica subsp. enterica serovar Typhimurium [Barr 1988]
- plasma membrane; Micrococcus luteus [Deng 2010]

Subunits:
- when the eight subunits disassociate, the protein loses its conformation as well as the catalytic function for TUA biosynthesis; Micrococcus luteus [Deng 2010]
- octamer (4 * 54000 + 4 * 52500, TUAS complex, SDS-PAGE); Micrococcus luteus [Deng 2010]

Molecular weight:
- 440000 Da (TUAS complex); Micrococcus luteus [Deng 2010]
- 52500 Da (4 * 54000 + 4 * 52500, TUAS complex, SDS-PAGE); Micrococcus luteus [Deng 2010]
- 54000 Da (4 * 54000 + 4 * 52500, TUAS complex, SDS-PAGE); Micrococcus luteus [Deng 2010]

pH optimum:
- 8.2 (assay at); Micrococcus luteus [Deng 2010]

Temperature optimum:
- 25 °C (assay at); Micrococcus luteus [Deng 2010]
- 37 °C (assay at); Salmonella enterica subsp. enterica serovar Typhimurium [Barr 1988]

Cloning:
- transfection of wild-type enzyme code to mutant; Escherichia coli [Barr 1988]

Purification:
- native TUAS complex partially by fractionation of Thesit-solubilized membrane fraction with ammonium sulfate; Micrococcus luteus [Deng 2010]

Names used:
- ManNAcA-transferase; Micrococcus luteus [Deng 2010]
- teichuronic acid synthetase; Micrococcus luteus [Deng 2010]
- TUAS; Micrococcus luteus [Deng 2010]

References:
[Barr 1988] Barr, K.; Ward, S.; Meier-Dieter, U.; Mayer, H.; Rick, P.D. Characterization of an Escherichia coli rff mutant defective in transfer of N-acetylmannosaminuronic acid (ManNAcA) from UDP-ManNAcA to a lipid-linked intermediate involved in enterobacterial common antigen synthesis (1988), J. Bacteriol., 170, 228-233.
[Deng 2010] Deng, L.L.; Alexander, A.A.; Lei, S.; Anderson, J.S. The cell wall teichuronic acid synthetase (TUAS) is an enzyme complex located in the cytoplasmic membrane of Micrococcus luteus (2010), Biochem. Res. Int., 2010, 395758.